MNXR177803: 3-oxo-C85-cis-methoxy-mycolate reductase

Reaction: a 3-oxo-C85-cis-methoxy-mycolate-[pks13] = a C85-cis-methoxy-mycolate-[pks13]
Not balanced or not checked.
Compounds:
- a 3-oxo-C85-cis-methoxy-mycolate-[pks13] (MNXM10089; metacycM:3-oxo-C85-cis-methoxy-mycolate-pks13), C85H165O3*, charge 0, SMILES [*]C(=O)C(CCCCCCCCCCCCCCCCCCCCCCCCCC)C(=O)CCCCCCCCCCCCCCCC1CC1CCCCCCCCCCCCCCCCC(OC)C(C)CCCCCCCCCCCCCCCCCC
- a C85-cis-methoxy-mycolate-[pks13] (MNXM10859; metacycM:C85-cis-methoxy-mycolate-pks13), C85H167O3*, charge 0, SMILES [*]C(=O)C(CCCCCCCCCCCCCCCCCCCCCCCCCC)[C@H](O)CCCCCCCCCCCCCCCC1CC1CCCCCCCCCCCCCCCCC(OC)C(C)CCCCCCCCCCCCCCCCCC
EC numbers: 1.-.-.-

The same reaction in each source database:
- ModelSEED rxn26566 (3-oxo-C85-cis-methoxy-mycolate reductase; RXN1G-1527.c): 2 H+ + 3-oxo-C85-cis-methoxy-mycolate-pks13 = C85-cis-methoxy-mycolate-pks13
